Pathway: gluconeogenesis
Organism: Escherichia coli O1:K1 / APEC

Class: Carbohydrate biosynthesis

Member: Fructose-1,6-bisphosphatase class 1, gene fbp (Ecok1_42830), UniProt A1AJD7, EC 3.1.3.11
  beta-D-fructose 1,6-bisphosphate + H2O = beta-D-fructose 6-phosphate + phosphate [RHEA:11064]
  Cofactors: Mg(2+)
  Location: Cytoplasm
  Evidence for the pathway: by sequence model
Member: Phosphoenolpyruvate carboxykinase (ATP), gene pckA (Ecok1_33750), UniProt A1AGS9, EC 4.1.1.49
  oxaloacetate + ATP = phosphoenolpyruvate + ADP + CO2 [RHEA:18617]
  Cofactors: Mn(2+)
  Location: Cytoplasm
  Function: Involved in the gluconeogenesis. Catalyzes the conversion of oxaloacetate (OAA) to phosphoenolpyruvate (PEP) through direct phosphoryl transfer between the nucleoside triphosphate and OAA.
  Evidence for the pathway: by sequence model
Member: Glucose-6-phosphate isomerase, gene pgi (Ecok1_39990), UniProt A1AIK3, EC 5.3.1.9
  alpha-D-glucose 6-phosphate = beta-D-fructose 6-phosphate [RHEA:11816]
  Location: Cytoplasm
  Function: Catalyzes the reversible isomerization of glucose-6-phosphate to fructose-6-phosphate.
  Evidence for the pathway: by sequence model
Member: Triosephosphate isomerase, gene tpiA (Ecok1_38910), UniProt A1AI95, EC 5.3.1.1
  D-glyceraldehyde 3-phosphate = dihydroxyacetone phosphate [RHEA:18585]
  Location: Cytoplasm
  Evidence for the pathway: by sequence model
